A compound

[Properties]
  Formula: C7H7O5P
  Exact mass: 202.0031
  Mol weight: 202.10

[Reactions]
  this compound + H2O <=> Benzoate + Orthophosphate (R01421, EC 3.6.1.7)

[Pathways]
  Aminobenzoate degradation (map00627)
  Microbial metabolism in diverse environments (map01120)

The compound described above: Benzoyl phosphate
KEGG compound C06206

[Cross-references]
  CAS: 6659-26-3
  PubChem: 8456
  ChEBI: 3038
  J-GLOBAL: J1.084.447I
